Xylazine
Equus caballus, Comparative Toxicogenomics Database, MeSH D014991

Effects on cell and tissue processes:
- Xylazine results in decreased regulation of blood pressure, in Cardiovascular System (PMID 6711945)
